Azetepa (USAN/INN)
KEGG drug D03036

[Properties]
- Formula: C8H14N5OPS
- Exact mass: 259.0657
- Mol weight: 259.27

[Efficacy]
- Antineoplastic, Alkylating agent

[Targets]
- DNA

[Class]
- Antineoplastic
- DG01677  Alkylating agent
- DG01723  Ethylene imine
- DG01722  Thiotepa type ethylene imine

[Classification]
- Drug groups > Antineoplastic > DG01677  Alkylating agent > DG01723  Ethylene imine > DG01722  Thiotepa type ethylene imine

[Comment]
- thiotepa derivative

[Cross-references]
- CAS: 125-45-1
- PubChem: 17397191
- ChEBI: 177509
- LigandBox: D03036
- NIKKAJI: J5.373B
